Curated chemical-gene interactions, Comparative Toxicogenomics Database
Organism: Homo sapiens

Effects on cell and tissue processes:
- the compound inhibits the reaction [Capsaicin results in increased apoptotic process], in B-Lymphocytes, Cell Line (PMID 8891335)

Compound: SDZ 214-103 (MeSH C070510)
